A biochemical reaction

Equation:
(-)-Maackiain + UDP-glucose <=> Trifolirhizin + UDP

Compounds:
* UDP (C00015, C9H14N2O12P2)
* UDP-glucose (C00029, C15H24N2O17P2)
* (-)-Maackiain (C10502, C16H12O5)
* Trifolirhizin (C10538, C22H22O10)

Substrate-product pairs:
* UDP / UDP-glucose (RC00005)
* (-)-Maackiain / Trifolirhizin (RC00171)

Pathways:
* Isoflavonoid biosynthesis (map00943)

This reaction is UDP-glucose:isoflavone 7-O-beta-D-glucosyltransferase.
KEGG reaction R07753

Enzymes:
* isoflavone 7-O-glucosyltransferase (EC 2.4.1.170)

Orthologs:
* isoflavone 7-O-glucosyltransferase (IF7GT, K13263)
